probable transcriptional regulator (PA0225)

Organism: Pseudomonas aeruginosa PAO1
Location: Cytoplasmic
Specific function: DNA binding, sequence-specific DNA binding

Gene Ontology:
Function: DNA binding; sequence-specific DNA binding